Guanine deaminase (guaD, b2883, UniProt P76641); also called Guanase, Guanine aminase, Guanine aminohydrolase, GAH

Organism: Escherichia coli K-12 MG1655
EC: 3.5.4.3
Location: Cytoplasmic
General function: Involved in hydrolase activity
Specific function: Catalyzes the hydrolytic deamination of guanine, producing xanthine and ammonia

Metabolites:
Ammonia; Ammonium; Guanine; Hydrogen ion; Water; Xanthine

Gene Ontology:
Function: binding; catalytic activity; cation binding; guanine deaminase activity; hydrolase activity; hydrolase activity, acting on carbon-nitrogen (but not peptide) bonds; hydrolase activity, acting on carbon-nitrogen (but not peptide) bonds, in cyclic amidines; ion binding; metal ion binding; transition metal ion binding; zinc ion binding

References:
PMID 9278503, PMID 16738553, PMID 10913105